# TNNC1
Organism: Homo sapiens

Complexes listed under this subunit:
TNNI2, TNNC1 [PDB, hu.MAP2; PDB:2mkp]
TNNC1 x2 [PDB; PDB:3rv5, PDB:1wrk, PDB:1wrl]